A human disease entry

[Genes]
* SLC25A22 (solute carrier family 25 member 22)
* SIK1 (salt inducible kinase 1)
* SLC1A2 (solute carrier family 1 member 2)
* CDKL5 (cyclin dependent kinase like 5)

[Pathways]
* Glutamatergic synapse (hsa04724)
* Neuroactive ligand signaling (hsa04082)

[Networks]
* Neuroactive ligand signaling (nt06544)

[Drugs]
* Ganaxolone

The disease described above: Early myoclonic encephalopathy
KEGG disease H01819
Category: Nervous system disease

Early myoclonic encephalopathy (EME) is a rare malignant epileptic syndrome. The erratic myoclonus with or without focal motor seizures, onset before 3 months of age, and persistent suppression-burst pattern in electroencephalograph (EEG) are accepted as the diagnostic criteria for EME. The pathogenesis of EME is variable, with structural, metabolic, and genetic abnormalities all playing a role. Associated metabolic abnormalities are frequently described. In particular, nonketotic hyperglycinemia has been associated with a large number of cases.

[Parent group]
* Symptomatic generalized epilepsies

[Subgroups]
* CDKL5 deficiency

[Classification]
* Human diseases in ICD-11 classification > 08 Diseases of the nervous system > Epilepsy or seizures > 8A61  Genetic or presumed genetic syndromes primarily expressed as epilepsy
* Pathway-based classification of diseases > Signal transduction > nt06544  Neuroactive ligand signaling

[Comment]
* See also H00606 Early infantile epileptic encephalopathy.

[Cross-references]
* ICD-11: 8A61.0Y
* MeSH: C562695
* OMIM: 609304 616341 617105 300672

[References]
* Kamate M et al. Early myoclonic encephalopathy. Indian Pediatr 46:804-6 (2009)
* Beal JC et al. Early-onset epileptic encephalopathies: Ohtahara syndrome and early myoclonic encephalopathy. Pediatr Neurol 47:317-23 (2012) doi:10.1016/j.pediatrneurol.2012.06.002
* Molinari F et al. Impaired mitochondrial glutamate transport in autosomal recessive neonatal myoclonic epilepsy. Am J Hum Genet 76:334-9 (2005) PMID:15592994 [SLC25A22]
* Hansen J et al. De novo mutations in SIK1 cause a spectrum of developmental epilepsies. Am J Hum Genet 96:682-90 (2015) PMID:25839329 [SIK1]
* Myers CT et al. De Novo Mutations in SLC1A2 and CACNA1A Are Important Causes of Epileptic Encephalopathies. Am J Hum Genet 99:287-98 (2016) PMID:27476654 [SLC1A2]
* Takeda K et al. Clinical features of early myoclonic encephalopathy caused by a CDKL5 mutation. Brain Dev 42:73-76 (2020) PMID:31492455 [CDKL5]
